Caption: The theoretical tropane alkaloid biosynthetic pathway in E. coca. The name of each enzyme, along with their respective acronyms, and corresponding GenBank accession numbers are described. Enzymes with GenBank accession numbers have been reported and characterized. Enzymes without GenBank accession numbers have not yet been described in E. coca. The following enzymes are depicted in the figure above: Arginase, arginine decarboxylase (ADC) (accession no. JF909553), ornithine decarboxylase (ODC) (accession no. JF909554), agmatine iminohydrolase AIH, N-carbamoylputrescine amidohydrolase (NCPAH), putrescine methyltransferase (PMT), N-methylputrescine oxidase (MPO), pyrrolidine ketide synthase (PYKS), cytochrome p450 (p450), methylecgonone reductase (MecgoR) (accession no. GU562618), and cocaine synthase (CS) (accession no. KC140149).
Paper: Erythroxylum in Focus: An Interdisciplinary Review of an Overlooked Genus. David A. Restrepo, et al. Molecules. 2019 Oct;24(20):3788. PMC6833119, F8
Pathway figure: The theoretical tropane alkaloid biosynthetic pathway in E
